SLC14A2 (Homo sapiens): relations recorded in HumanCyc
These relations were computed from reaction records, so a cited paper may support only one of the underlying steps.

SLC14A2 controls transport of the chemical urea [PMID 2490366, 7989337, 8063771, 8559252, 8647271, 8806637 and 14 more].